# pectin degradation locus of Bacteroides xylanisolvens (PUL0191)

Experimentally studied polysaccharide utilization locus (dbCAN-PUL).
Substrate: pectin
Direction: degradation
Organism: Bacteroides xylanisolvens
Genome: FP929033.1, 3988941-4010183
Loci: BXY_31910-BXY_32010
Evidence: RNA-Seq, RT-PCR, qPCR
PMID: 26920945
CAZyme families: CE12|CE8,CE8,GH105,PL1_2
Paper: Unraveling the pectinolytic function of Bacteroides xylanisolvens using a RNA-seq approach and mutagenesis. 26920945, BMC Genomics. 2016 Feb 27;17:147. doi: 10.1186/s12864-016-2472-1.

BACKGROUND: Diet and particularly dietary fibres have an impact on the gut microbiome and play an important role in human health and disease. Pectin is a highly consumed dietary fibre found in fruits and vegetables and is also a widely used additive in the food industry. Yet there is no information on the effect of pectin on the human gut microbiome. Likewise, little is known on gut pectinolytic bacteria and their enzyme systems. This study was undertaken to investigate the mechanisms of pectin degradation by the prominent human gut symbiont Bacteroides xylanisolvens. RESULTS: Transcriptomic analyses of B. xylanisolvens XB1A grown on citrus and apple pectins at mid- and late-log phases highlighted six polysaccharide utilization loci (PUL) that were overexpressed on pectin relative to glucose. The PUL numbers used in this report are those given by Terrapon et al. (Bioinformatics 31(5):647-55, 2015) and found in the PUL database: http://www.cazy.org/PULDB/. Based on their CAZyme composition, we propose that PUL 49 and 50, the most overexpressed PULs on both pectins and at both growth phases, are involved in homogalacturonan (HG) and type I rhamnogalacturonan (RGI) degradation, respectively. PUL 13 and PUL 2 could be involved in the degradation of arabinose-containing side chains and of type II rhamnogalacturonan (RGII), respectively. Considering that HG is the most abundant moiety (>70%) within pectin, the importance of PUL 49 was further investigated by insertion mutagenesis into the susC-like gene. The insertion blocked transcription of the susC-like and the two downstream genes (susD-like/FnIII). The mutant showed strong growth reduction, thus confirming that PUL 49 plays a major role in pectin degradation. CONCLUSION: This study shows the existence of six PULs devoted to pectin degradation by B. xylanisolvens, one of them being particularly important in this function. Hence, this species deploys a very complex enzymatic machinery that probably reflects the structural complexity of pectin. Our findings also highlight the metabolic plasticity of B. xylanisolvens towards dietary fibres that contributes to its competitive fitness within the human gut ecosystem. Wider functional and ecological studies are needed to understand how dietary fibers and especially plant cell wall polysaccharides drive the composition and metabolism of the fibrolytic and non-fibrolytic community within the gut microbial ecosystem.

Genes in order:

BXY_31910, 1-1149 (+): CAZyme, GH105
BXY_31920, 1159-2130 (+): CAZyme, CE8
BXY_31930, 2246-2419 (+): hypothetical protein
BXY_31940, 2520-4238 (+): CAZyme, CE12 + CE8
BXY_31950, 4571-5911 (+): signal transduction protein, AAA
BXY_31960, 5954-10576 (+): transcription factor, HTH_AraC,DBD-SUPERFAMILY + 0035607
BXY_31970, 10804-12399 (-): Fibronectin type III domain.
BXY_31980, 12418-14472 (-): SusD family.
BXY_31990, 14459-17680 (-): transporter, TC 1.B.14.6.1
BXY_32000, 17978-19618 (+): CAZyme, PL1_2
BXY_32010, 19660-21243 (+): CAZyme, PL1_2